UDP-kanosamine (cpd08990) in ModelSEED biochemistry

formula C15H24N3O16P2, charge -1, mass 564.0; SMILES [NH3+][C@@H]1[C@@H](O)[C@@H](OP(=O)([O-])OP(=O)([O-])OC[C@H]2O[C@@H](n3ccc(=O)[nH]c3=O)[C@H](O)[C@@H]2O)O[C@H](CO)[C@H]1O; InChIKey KGGAKOCPPBMRSA-SAINOKEESA-M

Synonyms: UDP-D-kanosamine; UDP-alpha-D-kanosamine; uridine 5'-[3-(3-azaniumyl-3-deoxy-alpha-D-glucopyranosyl) diphosphate]

KEGG C12211; MetaCyc CPD-10223; ChEBI 71964

Formed in:
- Kanosamine => UDP-kanosamine (rxn04440)
- L-Glutamine + 2 H+ + UDP-3-ketoglucose <=> L-Glutamate + UDP-kanosamine (rxn25678)
- L-Glutamate + UDP-3-ketoglucose <=> 2-Oxoglutarate + UDP-kanosamine (rxn39733)
- L-Glutamine + UDP-3-ketoglucose <=> 2-Oxoglutaramate + UDP-kanosamine (rxn43236)
Consumed in:
- UDP-kanosamine => UDP-3-ketoglucose (rxn04439)
- UDP-kanosamine + 2'-deamino-2'-hydroxyparomamine <=> UDP + H+ + kanamycin X (rxn23403, EC 2.4.1.-, 2.4.1.301)
- UDP-kanosamine + 2'-deamino-2'-hydroxyneamine <=> UDP + H+ + Kanamycin A (rxn23404, EC 2.4.1.-, 2.4.1.301)
- Paromamine + UDP-kanosamine <=> UDP + H+ + Kanamycin C (rxn23418, EC 2.4.1.-)
- Neamine + UDP-kanosamine <=> UDP + H+ + Bekanamycin (rxn23420, EC 2.4.1.-)
- H2O + UDP-kanosamine => UDP + H+ + Kanosamine (rxn25679, EC 3.1.4.-)